Transcriptional gene switches
Engineering Gene Circuits for Mammalian Cell–Based Applications. Simon Ausländer, et al. Cold Spring Harb Perspect Biol. 2016 Jul;8(7):a023895. PMC4930925, F1

Transcriptional gene switches. (A) Prokaryotic regulator proteins are fused to transcriptional regulator proteins and bind to DNA operator sequences to control the transcription of target genes in a ligand-responsive manner. (B) Combining prokaryotic regulator proteins with ligand- or light-induced dimerization systems (DSs) enables the signal-dependent recruitment of transcriptional regulator proteins. (C) Cell-surface-located G protein–coupled receptors (GPCRs) sense extracellular signals and trigger signal transduction via signaling pathways to control cellular processes such as gene transcription in target cells. (D) An engineered diguanylate cyclase (DGCL) synthesizes the second messenger c-di-GMP in a red-light-responsive manner, triggering a downstream signaling pathway and leading to the transcriptional activation of target genes. DBD, DNA-binding domain; SD, sensory domain; TR, transcriptional regulator; IPA, interaction partner A; IPB, interaction partner B; TF, transcription factor; GTP, guanosine triphosphate.
